Relations of Homo sapiens CHIC1 in Comparative Toxicogenomics Database, through Pathway Commons
Gene-to-gene relations here were derived automatically, often by joining two papers through a shared chemical. They need not mean that one gene acts on the other.

CHIC1 is affected by 2-palmitoylglycerol [PMID 37199045]; Aflatoxin B2 alpha [PMID 30157460]; CGP 52608 [PMID 28238834]; Copper [PMID 20971185]; Glyphosate [PMID 28711546]; aflatoxin B1 [PMID 30157460]; aristolochic acid A [PMID 33212167]; benzo[e]pyrene [PMID 30157460]; butanal [PMID 26079696]; cadmium atom [PMID 35301059]; clorgyline [PMID 19691856]; doxorubicin [PMID 29803840]; formaldehyde [PMID 20655997]; methapyrilene [PMID 30157460]; methylmercury chloride [PMID 28001369]; sodium arsenite [PMID 34032870]; sunitinib [PMID 31533062]; valproic acid [PMID 23179753, 25192806, 27188386, 28001369].
CHIC1 is in a complex with RORA.